Organism: Escherichia coli K-12 MG1655
Specific function: Not known. Could enhance the incorporation of nickel to the hydrogenase.

Protein: Hydrogenase-1 operon protein HyaF (hyaF, b0977, UniProt P19932)